Curated chemical-gene interactions, Comparative Toxicogenomics Database
Organism: organism not stated

The compound results in increased expression of protein:
- ACTA2 (PMID 22525892)

The compound results in decreased expression of protein:
- CDH1 (PMID 22525892)

The compound affects the localization of protein:
- HIF1A (PMID 21554934)

The compound results in increased activity of protein:
- SP1 (PMID 21554934)

Interactions in context:
- [Dicumarol results in decreased activity of NQO1 protein] which results in decreased reduction of the compound (PMID 21613233)
- NQO1 protein results in increased activity of the compound (PMID 21362632)
- NQO1 protein results in increased metabolism of the compound (PMID 26845733)
- [NQO1 protein results in increased metabolism of the compound] which results in increased abundance of 7-(deoxyadenosin-N(6)-yl)aristolactam I (PMID 26845733)

Effects on cell and tissue processes:
- the compound results in decreased phospholipase A2 activity (PMID 18381687)

Compound: aristolochic acid I (MeSH C000228)
